Research Progress on the Structure and Function of G3BP
Research Progress on the Structure and Function of G3BP. Weifang Kang, et al. Front Immunol. 2021;12:718548. PMC8435845, F3

G3BP participates in some signaling pathways. (A) The Wnt/β-catenin pathway. Axin, and adenomatous polyposis coli (APC) activate glycogen synthase kinase‐3 beta (GSK-3β). This causes the degradation of β-catenin, which is mediated by proteasomes. Wnt3a activates this pathway. Ctnnb1 mRNA in the Dishevelled3 (Dvl3) complex has the ability to resist the degradation of β-catenin and can also stimulate the rapid accumulation of β-catenin in cells. This causes the translocation of β-catenin to the nucleus and stimulates the activation of genes. (B) IL-6 pathway. IL-6 binds to IL-6R and glycoprotein 130 (gp130) on the membrane, dimerizes gp130, and initiates intracellular signals. First, Janus kinase (JAK) is activated, and then STAT3 is phosphorylated to form a homodimer, which is transferred to the nucleus to induce the expression of target genes. IL-6 can also activate the Src, MAPK cascade and PI3K signaling pathway; (C) MAPK/ERK pathway. Growth factors bind to specific receptors on the cell membrane to form dimers. Ras dissociates from GDP and binds to GTP. Ras is first activated, and it further activates the serine/threonine protein kinase (Raf-1), which phosphorylates it, thereby activating MEK; (D) PI3K/Akt mTOR pathway. When growth factor binds to receptors, it can change the protein structure of Akt and further activate the downstream target molecule, mTOR. The tumor suppressor protein PTEN can dephosphorylate Akt and reduce its activation. It can also prevent downstream signal transduction, which is regulated by Akt. It is also a negative regulator of PI3K. (E) P53 signal. P53 is a tumor suppressor gene that can respond to various cell signals such as DNA damage, oncogene expression, nutrient deprivation, and ribosome dysfunction. P53 regulates the genome integrity, cell cycle arrest, and cell apoptosis; (F) NF-κB pathway. When the upstream signal factor binds to the receptor on the cell membrane surface, the receptor conformation changes, and the signal is transmitted to IKK. IκBα is phosphorylated under the action of IKK-α/β, and the phosphorylated IκBα is then ubiquitinated and degraded by the proteasome to release p50/p65. Subsequently, the p50/p65 dimer exposes the nuclear localization sequence (NLS), rapidly enters the nucleus from the cytoplasm, and combines with specific sequences on the nuclear DNA to promote the transcription of related genes; (G) cGAS-STING pathway. cGAS is an important cytoplasmic sensor for DNA and the cGAS-STING pathway is very important for the defense against viral infections. cGAS recognizes exogenous DNA and catalyzes the synthesis of cGAMP. Then, cGAMP binds to and activates STING, recruits TBK1, and phosphorylates IRF3 and activates it to induce the production of interferons.

Possible Homo sapiens genes, matched automatically to the figure's text: GAL, MMP2, PTEN, SPP1, TNF, IFNE
Possible Mus musculus genes, matched automatically to the figure's text: Gal, tor, Mmp2, Pten, Spp1, Tnf, Ifne
